Pathway figure: Ferroptosis in lymphoma: Emerging mechanisms and a novel therapeutic approach
Paper: Ferroptosis in lymphoma: Emerging mechanisms and a novel therapeutic approach. Qiao Zhou, et al. Front Genet. 2022;13:1039951. PMC9669386, F1
Possible Homo sapiens genes, matched automatically to the figure's text: ATF4, GSR, GSS, SLC3A2, SLC7A11, GPX4, STAT1, STEAP3, NCOA4, LPCAT3, LOX, SCD, ACSL3

Caption: | Mechanisms of ferroptosis and ferroptosis inducers in lymphoma. The figure shows the regulatory pathways of ferroptosis can be divided into three categories. The first one is regulated by GSH/GPX4 pathway. The second one is the iron metabolism pathway that regulates the labile iron pool. The third category is the lipid metabolism pathways. Ferroptosis inducers that have been studied in lymphoma are listed: RSL-3, erastin, SASP and IKE can induce ferroptosis by inhibiting system Xc-; Kayadiol and APR-246 induce ferroptosis by both inhibiting system Xc- and promoting P53-P21 pathway; ART could induce ferroptosis by activating the ATF4-CHOP-CHAC1 pathway or by increasing p21 expression. Fin56 induces ferroptosis by promoting degradation of GPX4 and depleting endogenous antioxidant coenzyme Q10. Abbreviations: RSL-3, RAS-selective-lethal-3; SASP, safasalazine; IKE, Imidazole-ketone-erastin; ART, Artesunate.
